EMD 53998
Mus musculus, Comparative Toxicogenomics Database, MeSH C070609

Interactions in context:
- MYBPC3 protein affects the susceptibility to EMD 53998 (PMID 23896226)
